# acetyl-CoA:taxan-10beta-ol O-transferase
KEGG reaction R06311

Equation
10-Deacetylbaccatin III + Acetyl-CoA <=> Baccatin III + CoA

Compounds
- CoA (C00010, C21H36N7O16P3S)
- Acetyl-CoA (C00024, C23H38N7O17P3S)
- 10-Deacetylbaccatin III (C11700, C29H36O10)
- Baccatin III (C11900, C31H38O11)

Substrate-product pairs
- CoA / Acetyl-CoA (RC00004)
- 10-Deacetylbaccatin III / Baccatin III (RC00055)

Pathways
- Diterpenoid biosynthesis (map00904)
- Metabolic pathways (map01100)
- Biosynthesis of secondary metabolites (map01110)

Enzymes
- 10-deacetylbaccatin III 10-O-acetyltransferase (EC 2.3.1.167)

Orthologs
- 10-deacetylbaccatin III 10-O-acetyltransferase (DBAT, K12926)

Cross-references
- RHEA: 20140
